Caption: The proposed metabolic pathway of euphorbiasteroid in rats (I).
Paper: Comprehensive Metabolic Profiling of Euphorbiasteroid in Rats by Integrating UPLC-Q/TOF-MS and NMR as Well as Microbial Biotransformation. Sijia Xiao, et al. Metabolites. 2022 Sep;12(9):830. PMC9504842, F9
Pathway figure: Comprehensive Metabolic Profiling of Euphorbiasteroid in Rats by Integrating UPLC-Q/TOF-MS and NMR as Well as Microbial Biotransformation
